# whiA regulon

Organism: Mycobacterium tuberculosis H37Rv
Source: Abasy Atlas

Activated targets (2):
- uvrD2, ATP-dependent DNA helicase UvrD: weak evidence
- Rv1320c, adenylate cyclase: weak evidence

Repressed targets (8):
- plcB, membrane-associated phospholipase B: weak evidence
- Rv1456c, antibiotic ABC transporter permease: weak evidence
- Rv3604c, transmembrane protein: weak evidence
- fadE2, acyl-CoA dehydrogenase FadE2: weak evidence
- trmI, tRNA (adenine(58)-N(1))-methyltransferase: weak evidence
- Rv3587c, membrane protein: weak evidence
- ispE, 4-diphosphocytidyl-2-C-methyl-D-erythritol kinase: weak evidence
- mtb12, low molecular weight antigen MTB12: weak evidence

Targets with no stated sign (127):
- ppe44, PPE family protein PPE44: weak evidence
- Rv0232, transcriptional regulator: weak evidence
- Rv0759c, hypothetical protein: weak evidence
- Rv1584c, phage protein: weak evidence
- uvrB, excinuclease ABC subunit UvrB: weak evidence
- Rv3901c, membrane protein: weak evidence
- Rv2563, glutamine ABC transporter permease: weak evidence
- Rv2562: weak evidence
- Rv2566, hypothetical protein: weak evidence
- Rv2119, hypothetical protein: weak evidence
- ctpG, cation transporter ATPase G: weak evidence
- Rv2644c, hypothetical protein: weak evidence
- Rv0049, hypothetical protein: weak evidence
- Rv0088, polyketide cyclase/dehydrase: weak evidence
- PE_PGRS18, PE-PGRS family protein PE_PGRS18: weak evidence
- Rv1148c, hypothetical protein: weak evidence
- Rv0519c, membrane protein: weak evidence
- cyp130, cytochrome P450 Cyp130: weak evidence
- dnaE1, DNA polymerase III subunit alpha: weak evidence
- Rv3424c, hypothetical protein: weak evidence
- ureD, urease accessory protein UreD: weak evidence
- hemB, delta-aminolevulinic acid dehydratase: weak evidence
- Rv0430, hypothetical protein: weak evidence
- Rv0687, NAD-dependent oxidoreductase: weak evidence
- Rv3195, hypothetical protein: weak evidence
- Rv2698, alanine-rich transmembrane protein: weak evidence
- Rv3198A, glutaredoxin protein: weak evidence
- glmM, phosphoglucosamine mutase: weak evidence
- Rv3717, hypothetical protein: weak evidence
- Rv1632c, hypothetical protein: weak evidence
- Rv3258c, hypothetical protein: weak evidence
- Rv0057, hypothetical protein: weak evidence
- rplJ, 50S ribosomal protein L10: weak evidence
- proC, pyrroline-5-carboxylate reductase: weak evidence
- rplC, 50S ribosomal protein L3: weak evidence
- PE_PGRS5, PE-PGRS family protein PE_PGRS5: weak evidence
- Rv3259, hypothetical protein: weak evidence
- sigE, ECF RNA polymerase sigma factor SigE: weak evidence
- Rv3798, insertion sequence element IS1557 transposase: weak evidence
- espA, ESX-1 secretion-associated protein EspA: weak evidence
- Rv3714c, hypothetical protein: weak evidence
- ddl, D-alanine--D-alanine ligase: weak evidence
- smc, chromosome partition protein Smc: weak evidence
- cysM, O-phosphoserine sulfhydrylase: weak evidence
- TB9.4, hypothetical protein: weak evidence
- vapC4, ribonuclease VapC4: weak evidence
- fadD6, fatty-acid--CoA ligase FadD6: weak evidence
- rpoB, DNA-directed RNA polymerase subunit beta: weak evidence
- Rv1954c, hypothetical protein: weak evidence
- Rv1995, hypothetical protein: weak evidence
- Rv1504c: weak evidence
- apa, alanine/proline-rich secreted protein Apa: weak evidence
- Rv2927c, hypothetical protein: weak evidence
- dapA, 4-hydroxy-tetrahydrodipicolinate synthase: weak evidence
- eccD2, ESX-2 secretion system protein EccD: weak evidence
- eccD1, ESX-1 secretion system protein EccD1: weak evidence
- rpsL, 30S ribosomal protein S12: weak evidence
- lprB, lipoprotein LprB: weak evidence
- nucS, endonuclease NucS: weak evidence
- fadD26, fatty-acid--CoA ligase FadD26: weak evidence
- Rv2737A: weak evidence
- fadD22, p-hydroxybenzoyl--AMP ligase: weak evidence
- Rv3555c, hypothetical protein: weak evidence
- deoC, deoxyribose-phosphate aldolase: weak evidence
- Rv3023c, transposase: weak evidence
- lprQ, lipoprotein LprQ: weak evidence
- dinG, ATP-dependent helicase DinG: weak evidence
- Rv1583c, phage protein: weak evidence
- Rv3177, peroxidase: weak evidence
- Rv2529, hypothetical protein: weak evidence
- Rv3479, transmembrane protein: weak evidence
- Rv3716c, hypothetical protein: weak evidence
- tadA, cytidine/deoxycytidylate deaminase: weak evidence
- Rv3194c, secreted protein: weak evidence
- fbpA, diacylglycerol acyltransferase/mycolyltransferase Ag85A: weak evidence
- Rv0961, integral membrane protein: weak evidence
- vapC43, ribonuclease VapC43: weak evidence
- higB1, toxin HigB: weak evidence
- Rv0968, hypothetical protein: weak evidence
- Rv0477, hypothetical protein: weak evidence
- trxB, thioredoxin reductase: weak evidence
- mmuM, homocysteine S-methyltransferase MmuM: weak evidence
- Rv2311, hypothetical protein: weak evidence
- PE31, PE family protein PE31: weak evidence
- Rv1360, oxidoreductase: weak evidence
- dnaK, chaperone protein DnaK: weak evidence
- PE_PGRS47, PE-PGRS family protein PE_PGRS47: weak evidence
- Rv0883c, hypothetical protein: weak evidence
- Rv0789c, hypothetical protein: weak evidence
- Rv0499, hypothetical protein: weak evidence
- miaB, (dimethylallyl)adenosine tRNA methylthiotransferase: weak evidence
- Rv1149, transposase: weak evidence
- tesA, thioesterase TesA: weak evidence
- vapC51, hypothetical protein: weak evidence
- vapC50, hypothetical protein: weak evidence
- Rv0958, magnesium chelatase: weak evidence
- fabH, 3-oxoacyl-[acyl-carrier-protein] synthase III: weak evidence
- Rv3034c, acetyltransferase: weak evidence
- Rv2542, hypothetical protein: weak evidence
- Rv1540, RNA pseudouridine synthase: weak evidence
- vapB50, excisionase: weak evidence
- vapB17, antitoxin VapB17: weak evidence
- blaI, transcriptional repressor BlaI: weak evidence
- tcrX, two component transcriptional regulator TcrX: weak evidence
- vapB40, antitoxin VapB40: weak evidence
- Rv0713, transmembrane protein: weak evidence
- usfY, protein UsfY: weak evidence
- Rv2074, pyridoxamine 5'-phosphate oxidase: weak evidence
- ppsC, phthiocerol synthesis polyketide synthase type I PpsC: weak evidence
- secF, protein translocase subunit SecF: weak evidence
- mmpL13a, transmembrane transport protein: weak evidence
- whiB7, transcriptional regulator WhiB7: weak evidence
- PE_PGRS31, PE-PGRS family protein PE_PGRS31: weak evidence
- ppe59, PPE family protein PPE59: weak evidence
- Rv3658c, transmembrane protein: weak evidence
- ppe57, PPE family protein PPE57: weak evidence
- Rv0446c, transmembrane protein: weak evidence
- ppe54, PPE family protein PPE54: weak evidence
- ruvC, crossover junction endodeoxyribonuclease RuvC: weak evidence
- Rv2864c, penicillin-binding lipoprotein: weak evidence
- Rv2197c, transmembrane protein: weak evidence
- Rv3680, anion transporter ATPase: weak evidence
- crgA, cell division protein CrgA: weak evidence
- Rv3209, threonine and proline-rich protein: weak evidence
- lhr, ATP-dependent helicase: weak evidence
- ufaA1, cyclopropane-fatty-acyl-phospholipid synthase UfaA: weak evidence
- Rv3093c, oxidoreductase: weak evidence

Regulator gene: transcriptional regulator WhiA
